Organism: Bacillus subtilis 168
Source: SubtiWiki

Genes in order:
1. ydaD (BSU_04190): unknown
2. ydaE (BSU_04200): lyxose isomerase

Activated by: mgsR
Sigma factor: sigB

Operon: ydaD to ydaE operon
